# HypAB Ni-hydrogenase maturation complex
Organism: Escherichia coli K-12
Complex Portal accession: CPX-5056
Assembly: Heterodimer

Required for the synthesis of the NiFe(CN)2(CO)bimetallic cofactor present in the active site of [NiFe]-hydrogenases (CPX-281, CPX-282, CPX-317). The hypB GTPase has two nickel binding sites, one of which (the lower affinity site) is embedded in the GTPase motifs and metal binding to this site modulates GTP hydrolysis. On formation of the complex, nickel moves from the G-domain site of hypB to hypA and the complex then dissociates. hypA subsequently docks on the large subunit of the hydrogenase precursor protein to deliver the nickel ion.

Gene Ontology: protein-containing complex assembly (GO:0065003); GTPase complex (GO:1905360); GTPase activity (GO:0003924)

Components:
1. zinc(2+) (CHEBI:29105), 1 copy
2. nickel(2+) (CHEBI:49786), 2 copies
3. hypA (Hydrogenase maturation factor HypA, UniProt P0A700), 1 copy
4. hypB (Hydrogenase maturation factor HypB, UniProt P0AAN3), 1 copy

Evidence: physical interaction evidence used in manual assertion (ECO:0000353); intact:EBI-22230545
References: PMID 27951644